# putative pectin methylesterase
KEGG ortholog K23871
Symbol: CGR
EC: 2.1.1.-

[Functional classification]
KEGG Orthology (KO) > Not Included in Pathway or Brite > Unclassified: metabolism > Enzymes with EC numbers

[Genes in model organisms]
Arabidopsis thaliana (thale cress): AT3G49720, CGR3
Oryza sativa japonica (Japanese rice): 4325464

[References]
Kim SJ et al. CGR2 and CGR3 have critical overlapping roles in pectin methylesterification and plant growth in Arabidopsis thaliana. Plant J 82:208-20 (2015) PMID:25704846
